Regulator: MORC4 (MORC family CW-type zinc finger 4)
Species: Homo sapiens
Database: CollecTRI2
Regulator class: candidate transcription cofactor
Content: signed links from curated resources and from text mining of abstracts (ExTRI2); counts in brackets are statements of an increase or a decrease

Activated targets (2):
- BCL2 (BCL2 apoptosis regulator): ExTRI2; PMID 32764967
- MID2 (midline 2): ExTRI2 (2 up, 0 down); PMID 32764967

Repressed targets (2):
- CDKN1A (cyclin dependent kinase inhibitor 1A): ExTRI2 (1 up, 1 down); PMID 36932196
- CLDN2 (claudin 2): ExTRI2; PMID 35331647

Targets with no sign in the literature, given a positive sign by the database's default rules (1):
- PCGF1 (polycomb group ring finger 1): ExTRI2; PMID 36932196
